Target: BTN3A3
Organism: Homo sapiens
Identifier: O00478
Protein name: Butyrophilin subfamily 3 member A3

Regulation collected from pathway and interaction resources:
- HAVCR1 (Hepatitis A virus cellular receptor 1) acts on BTN3A3 [Cellinker, Wojtowicz2020; PMID 32822567]
- LTF (Lactotransferrin) acts on BTN3A3 [Cellinker, Wojtowicz2020; PMID 32822567]
- FOXP3 (Forkhead box protein P3) regulates transcription of BTN3A3 [HTRIdb; PMID 20554955]

Intercellular roles and location: adhesion, cell adhesion, cell surface, cell surface ligand, extracellular, intracellular, plasma membrane, plasma membrane transmembrane, receptor, transmembrane, transmembrane predicted